A lipid-related gene of Caenorhabditis elegans (LIPID MAPS Proteome Database).

Similarity: Belongs to the acyl-CoA oxidase family.
GO function: acyl-CoA dehydrogenase activity (IEA); acyl-CoA oxidase activity (IEA); flavin adenine dinucleotide binding (IEA)
GO process: fatty acid beta-oxidation (IEA)
GO component: peroxisome (IEA)
Domains: Acyl-CoA dehydrogenase/oxidase C-terminal; Acyl-CoA dehydrogenase/oxidase, N-terminal; Acyl-CoA dehydrogenase/oxidase, N-terminal and middle domain; Acyl-CoA oxidase; Acyl-CoA oxidase, C-terminal; Acyl-CoA oxidase/dehydrogenase, central domain; Acyl-coenzyme A oxidase, N-terminal

Name of this entry: F08A8.4, Protein F08A8.4 (Caenorhabditis elegans).